Pathway: UMP biosynthesis via salvage pathway
Organism: Chloroflexus aurantiacus (strain ATCC 29364 / DSM 637 / Y-400-fl)

Class: Pyrimidine metabolism

Sub-pathway: UMP from uridine
Step 1 of 1: Uridine kinase, gene udk (Chy400_1844), UniProt B9LED5, EC 2.7.1.48
  uridine + ATP = UMP + ADP + H(+) [RHEA:16825]
  cytidine + ATP = CMP + ADP + H(+) [RHEA:24674]
  Location: Cytoplasm
  Evidence for the pathway: by sequence model
